Pmaip1 (MGI:MGI:1930146)
GO-CAM causal activity model. Organism: Mus musculus.

Annotated activities:
- Pmaip1 acts causally upstream of or within negative regulation of fibroblast proliferation [mutant phenotype: PMID 12952892]
- Pmaip1 acts causally upstream of or within response to UV [mutant phenotype: PMID 12952892]
- Pmaip1 acts causally upstream of or within positive regulation of neuron apoptotic process [mutant phenotype: PMID 15703398]
- Pmaip1 acts causally upstream of or within intrinsic apoptotic signaling pathway in response to DNA damage [mutant phenotype: PMID 12952892]
- Pmaip1 acts causally upstream of or within regulation of apoptotic process [automatically integrated combinatorial: PMID 12819136]
- Pmaip1 acts causally upstream of or within response to X-ray [mutant phenotype: PMID 12952892]
- Pmaip1 acts causally upstream of or within DNA damage response [mutant phenotype: PMID 12952892]
- Pmaip1 acts causally upstream of or within positive regulation of apoptotic process [mutant phenotype: PMID 14500851]
- Pmaip1 acts causally upstream of or within release of cytochrome c from mitochondria [mutant phenotype: PMID 12952892]
- Pmaip1 acts causally upstream of or within apoptotic process [sequence orthology: GO_REF:0000008]
- Pmaip1 acts causally upstream of or within positive regulation of protein localization to mitochondrion (primary input Bax) [mutant phenotype: PMID 12952892]
- Pmaip1 acts causally upstream of or within intrinsic apoptotic signaling pathway in response to DNA damage by p53 class mediator [direct assay: PMID 10807576]
Other statements:
- Pmaip1 (located in mitochondrion (part of brain)) [high throughput direct assay: PMID 14651853]
- Pmaip1 (located in mitochondrion (part of liver)) [high throughput direct assay: PMID 14651853]
- Pmaip1 (located in mitochondrion (part of metanephros)) [high throughput direct assay: PMID 14651853]
- Pmaip1 (located in mitochondrion) [direct assay: PMID 10807576]